Reaction: alpha-N-Acetyl-Tyr-Val-alpha-hydroxyglycine <-> Glyoxylate + alpha-N-Acetyl-Tyr-Val-amide (SABIO-RK)

Bos taurus: peptidylamidoglycolate lyase (EC 4.3.2.5), PAM (P10731). Source: Peptidyl-alpha-hydroxyglycine alpha-amidating lyase. Purification, characterization, and expression (PMID 1902227).
  alpha-N-Acetyl-Tyr-Val-alpha-hydroxyglycine => alpha-N-Acetyl-Tyr-Val-amide + Glyoxylate; tissue pituitary gland; rate law Michaelis-Menten; 37 °C; kcat 220 s^-1, Km(alpha-N-Acetyl-Tyr-Val-alpha-hydroxyglycine) 3.8e-05 ± 1.3e-05 M, Vmax 0.006111 mol s^-1 g^-1, concentration(alpha-N-Acetyl-Tyr-Val-alpha-hydroxyglycine) 5e-06 to 0.0001 M
Rattus norvegicus: peptidylamidoglycolate lyase (EC 4.3.2.5), Pam (P14925). Source: Essential features of the catalytic core of peptidyl-alpha-hydroxyglycine alpha-amidating lyase (PMID 12369828).
  alpha-N-Acetyl-Tyr-Val-alpha-hydroxyglycine => Glyoxylate + alpha-N-Acetyl-Tyr-Val-amide; cofactor Zn2+; rate law Michaelis-Menten; recombinant; 37 °C; concentration(alpha-N-Acetyl-Tyr-Val-alpha-hydroxyglycine) 1.8e-06 to 0.00012 M, Km(alpha-N-Acetyl-Tyr-Val-alpha-hydroxyglycine) 1.39e-05 ± 5.3e-06 M
  alpha-N-Acetyl-Tyr-Val-alpha-hydroxyglycine => Glyoxylate + alpha-N-Acetyl-Tyr-Val-amide; cofactor Zn2+
  alpha-N-Acetyl-Tyr-Val-alpha-hydroxyglycine => alpha-N-Acetyl-Tyr-Val-amide + Glyoxylate; cofactor Zn2+
  alpha-N-Acetyl-Tyr-Val-alpha-hydroxyglycine => Glyoxylate + alpha-N-Acetyl-Tyr-Val-amide; cofactor Zn2+; rate law Michaelis-Menten; recombinant; 37 °C; kcat 370 s^-1, concentration(alpha-N-Acetyl-Tyr-Val-alpha-hydroxyglycine) 1.8e-06 to 0.00012 M, Vmax 0.01028 ± 0.001111 mol s^-1 g^-1, Km(alpha-N-Acetyl-Tyr-Val-alpha-hydroxyglycine) 3.3e-05 ± 6e-06 M
Rattus norvegicus: peptidylamidoglycolate lyase (EC 4.3.2.5), Pam (P14925). Source: Use of endoproteases to identify catalytic domains, linker regions, and functional interactions in soluble peptidylglycine alpha-amidating monooxygenase (PMID 8486658).
  alpha-N-Acetyl-Tyr-Val-alpha-hydroxyglycine => Glyoxylate + alpha-N-Acetyl-Tyr-Val-amide; rate law Michaelis-Menten; recombinant; 37 °C; concentration(alpha-N-Acetyl-Tyr-Val-alpha-hydroxyglycine) 1.25e-06 to 0.00012 M, concentration(unknown compound) 1.25e-06 mg/ml, kcat 92 ± 31 s^-1, kcat/Km(alpha-N-Acetyl-Tyr-Val-alpha-hydroxyglycine) 2.5e+06 M^-1 s^-1, Km(alpha-N-Acetyl-Tyr-Val-alpha-hydroxyglycine) 3.7e-05 ± 1.5e-05 M
  alpha-N-Acetyl-Tyr-Val-alpha-hydroxyglycine => alpha-N-Acetyl-Tyr-Val-amide + Glyoxylate; rate law Michaelis-Menten; recombinant; 37 °C; concentration(unknown compound) 1.25e-06 mg/ml, concentration(alpha-N-Acetyl-Tyr-Val-alpha-hydroxyglycine) 1.25e-06 to 0.00012 M, Km(alpha-N-Acetyl-Tyr-Val-alpha-hydroxyglycine) 3.4e-05 ± 3e-06 M, kcat 86 ± 8 s^-1, kcat/Km(alpha-N-Acetyl-Tyr-Val-alpha-hydroxyglycine) 2.5e+06 M^-1 s^-1